Kinetic measurements of one enzymatic reaction
Bifidobacterium bifidum: endo-alpha-N-acetylgalactosaminidase (EC 3.2.1.97), nagBb (G5ELM1). Source: α-N-acetylgalactosaminidase from infant-associated bifidobacteria belonging to novel glycoside hydrolase family 129 is implicated in alternative mucin degradation pathway (PMID 22090027).
  forward direction
  values for wildtype C-terminal His6-tagged, 37.0 °C: kcat/Km(Gal-beta1->3GalNAc-alpha1-pNP) 80 M^-1 s^-1

Reaction: H2O + Gal-beta1->3GalNAc-alpha1-pNP <-> p-Nitrophenol + D-Galactosyl-3-N-acetyl-beta-D-galactosamine (SABIO-RK)